# SYCE1
Organism: Homo sapiens
Identifier: Q8N0S2
Protein name: Synaptonemal complex central element protein 1

Regulation collected from pathway and interaction resources:
1. Binding partners, no direction known: ALOX5 [HINT, InnateDB, IntAct; PMID 25910212, 25416956]; BFSP2 [HINT, HuRI, IntAct; PMID 25910212, 25416956, 32296183]; CBY2 [HuRI, IntAct; PMID 27107012, 32296183]; CYTH3 [HINT, IntAct; PMID 33961781, 25416956]; FAM161B [HuRI, IntAct; PMID 32296183]; HOOK1 [HINT, IntAct; PMID 33961781, 25416956]; NME7 [HuRI, IntAct; PMID 25416956, 32296183]; TPM1 [HINT, IntAct; PMID 25910212, 33961781, 25416956]; TPM3 [HINT, IntAct; PMID 25910212, 25416956]; TSG101 [HuRI, IntAct; PMID 25416956, 32296183]

Intercellular roles and location: intracellular